Target: CSF2RA
Organism: Homo sapiens
Identifier: P15509
Protein name: Granulocyte-macrophage colony-stimulating factor receptor subunit alpha

Regulation collected from pathway and interaction resources:
- CSF2 (Granulocyte-macrophage colony-stimulating factor) activates CSF2RA [ACSN, CellCall, CellTalkDB, DIP, DLRP, Fantom5, Guide2Pharma, HINT, HPMR, HPRD, InnateDB, Kirouac2010, Lit-BM-17, Ramilowski2015, SIGNOR, SPIKE, STRING, UniProt, Wang, connectomeDB2020, iTALK, scConnect; PMID 10572088, 1702217, 2828352, 8910448, 9211889, 2555171, 27396825, 7957082, 18692472, 10753826, 18551128, 9187659, 2645577, 11015446, 11306493, 11777960, 11867689, 12393492, 12811837, 14610620, 19833085, 20406969, 20805416, 21765015, 22323450, 22869907, 23046136, 23331499, 24030977, 24091328, 26192618, 27216177]
- IKBKB (Inhibitor of nuclear factor kappa-B kinase subunit beta) acts on CSF2RA [HPRD, InnateDB, Lit-BM-17, PhosphoPoint; PMID 12637324, 17952117, 25241761]
- CSF1 (Macrophage colony-stimulating factor 1) activates CSF2RA [SIGNOR, SignaLink3; PMID 10572088, 23331499]
- CSF3 (Granulocyte colony-stimulating factor) activates CSF2RA [Guide2Pharma, SIGNOR, SignaLink3; PMID 10572088, 23331499]
- CEBPA (CCAAT/enhancer-binding protein alpha) activates CSF2RA [SPIKE; PMID 15676205]
- CHUK (Inhibitor of nuclear factor kappa-B kinase subunit alpha) acts on CSF2RA [HPRD, InnateDB, PhosphoPoint; PMID 12637324]
- IL3 (Interleukin-3) acts on CSF2RA [CellCall, Cellinker; PMID 23046136]
- IL5 (Interleukin-5) acts on CSF2RA [CellCall, Cellinker; PMID 23046136]
- JAK2 (Tyrosine-protein kinase JAK2) activates CSF2RA [SIGNOR, Wang; PMID 8977526]
- KIT (Mast/stem cell growth factor receptor Kit) acts on CSF2RA [HPRD, PhosphoPoint; PMID 16760463]
- LYN (Tyrosine-protein kinase Lyn) acts on CSF2RA [HPRD, PhosphoPoint; PMID 8943427]
- RUNX1 (Runt-related transcription factor 1) activates CSF2RA [SPIKE; PMID 15676205]
- SPI1 (Transcription factor PU.1) acts on CSF2RA [KEGG, SPIKE; PMID 7565736]
- Signalling regulators without a cited paper, each inhibits CSF2RA: CBL, CBLB, CBLC, PTPN6, SOCS1, SOCS2, SOCS3, SOCS4, SOCS5, SOCS7 [Wang]
- Signalling regulators without a cited paper, each activates CSF2RA: PRKACA, PRKACB, PRKACG [Wang]
- CEBPA (CCAAT/enhancer-binding protein alpha) induces transcription of CSF2RA [ARACNe-GTEx, TRRUST, DoRothEA confidence D; PMID 7565736]
- SPI1 (Transcription factor PU.1) induces transcription of CSF2RA [ARACNe-GTEx, DoRothEA-A, GEREDB, KEGG, PAZAR, RegNetwork, TFactS, TRED, TRRUST, DoRothEA confidence A; PMID 7565736]
- Binding partners, no direction known: CSF2RB [HINT, HPRD, InnateDB, Wang; PMID 27396825, 9211889, 10572088, 18322230]; PIK3R1 [DOMINO, HPRD, Lit-BM-17, SPIKE; PMID 17474147, 12538575]

Intercellular roles and location: cell surface, extracellular, intracellular, ligand, plasma membrane, plasma membrane transmembrane, receptor, secreted, transmembrane
SIGNOR pathways: Chemokines PDAC
SignaLink pathways: JAK/STAT